NACA4P (nascent-polypeptide-associated complex alpha polypeptide pseudogene 1)
Signalling relations curated in SPIKE. Organism: Homo sapiens.

Interacts with: CTNNBIP1 (Y2H) [PMID 17145710, 17353931]; HLA-B (Y2H) [PMID 17145710, 17353931]